2 reactions in ModelSEED biochemistry, ordered through shared intermediates.

1. rxn25308 | RXN-9017.c | S-Adenosyl-L-methionine + Orcinol <=> S-Adenosyl-homocysteine + H+ + 3-methoxy 5 hydroxytoluene
2. rxn25309 | RXN-9018.c | S-Adenosyl-L-methionine + 3-methoxy 5 hydroxytoluene <=> S-Adenosyl-homocysteine + H+ + 1,3-dimethoxy-5-methylbenzene

The MetaCyc pathway above is 3,5-dimethoxytoluene biosynthesis.
Classes: Aromatic Compound Biosynthesis; Secondary Metabolite Biosynthesis